MARCHF6
Organism: Homo sapiens
Identifier: O60337
Protein name: E3 ubiquitin-protein ligase MARCHF6

Regulation collected from pathway and interaction resources:
- BIRC6+RPS27A complex activates MARCHF6 [SIGNOR; PMID 34199813]
- BIRC6+UBA52 complex activates MARCHF6 [SIGNOR; PMID 34199813]
- BIRC6+UBB complex activates MARCHF6 [SIGNOR; PMID 34199813]
- BIRC6+UBC complex activates MARCHF6 [SIGNOR; PMID 34199813]
- RPS27A+UBE2A complex activates MARCHF6 [SIGNOR; PMID 34199813]
- RPS27A+UBE2B complex activates MARCHF6 [SIGNOR; PMID 34199813]
- RPS27A+UBE2C complex activates MARCHF6 [SIGNOR; PMID 34199813]
- RPS27A+UBE2D1 complex activates MARCHF6 [SIGNOR; PMID 34199813]
- RPS27A+UBE2D2 complex activates MARCHF6 [SIGNOR; PMID 34199813]
- RPS27A+UBE2D3 complex activates MARCHF6 [SIGNOR; PMID 34199813]
- RPS27A+UBE2D4 complex activates MARCHF6 [SIGNOR; PMID 34199813]
- RPS27A+UBE2E1 complex activates MARCHF6 [SIGNOR; PMID 34199813]
- RPS27A+UBE2E2 complex activates MARCHF6 [SIGNOR; PMID 34199813]
- RPS27A+UBE2E3 complex activates MARCHF6 [SIGNOR; PMID 34199813]
- RPS27A+UBE2G1 complex activates MARCHF6 [SIGNOR; PMID 34199813]
- RPS27A+UBE2G2 complex activates MARCHF6 [SIGNOR; PMID 34199813]
- RPS27A+UBE2H complex activates MARCHF6 [SIGNOR; PMID 34199813]
- RPS27A+UBE2I complex activates MARCHF6 [SIGNOR; PMID 34199813]
- RPS27A+UBE2J1 complex activates MARCHF6 [SIGNOR; PMID 34199813]
- RPS27A+UBE2J2 complex activates MARCHF6 [SIGNOR; PMID 34199813]
- RPS27A+UBE2K complex activates MARCHF6 [SIGNOR; PMID 34199813]
- RPS27A+UBE2L3 complex activates MARCHF6 [SIGNOR; PMID 34199813]
- RPS27A+UBE2L5 complex activates MARCHF6 [SIGNOR; PMID 34199813]
- RPS27A+UBE2L6 complex activates MARCHF6 [SIGNOR; PMID 34199813]
- RPS27A+UBE2M complex activates MARCHF6 [SIGNOR; PMID 34199813]
- RPS27A+UBE2N complex activates MARCHF6 [SIGNOR; PMID 34199813]
- RPS27A+UBE2NL complex activates MARCHF6 [SIGNOR; PMID 34199813]
- RPS27A+UBE2Q1 complex activates MARCHF6 [SIGNOR; PMID 34199813]
- RPS27A+UBE2Q2 complex activates MARCHF6 [SIGNOR; PMID 34199813]
- RPS27A+UBE2R2 complex activates MARCHF6 [SIGNOR; PMID 34199813]
- RPS27A+UBE2S complex activates MARCHF6 [SIGNOR; PMID 34199813]
- RPS27A+UBE2T complex activates MARCHF6 [SIGNOR; PMID 34199813]
- RPS27A+UBE2U complex activates MARCHF6 [SIGNOR; PMID 34199813]
- RPS27A+UBE2V1 complex activates MARCHF6 [SIGNOR; PMID 34199813]
- RPS27A+UBE2V2 complex activates MARCHF6 [SIGNOR; PMID 34199813]
- RPS27A+UBE2W complex activates MARCHF6 [SIGNOR; PMID 34199813]
- RPS27A+UBE2Z complex activates MARCHF6 [SIGNOR; PMID 34199813]
- UBA52+UBE2A complex activates MARCHF6 [SIGNOR; PMID 34199813]
- UBA52+UBE2B complex activates MARCHF6 [SIGNOR; PMID 34199813]
- UBA52+UBE2C complex activates MARCHF6 [SIGNOR; PMID 34199813]
- UBA52+UBE2D1 complex activates MARCHF6 [SIGNOR; PMID 34199813]
- UBA52+UBE2D2 complex activates MARCHF6 [SIGNOR; PMID 34199813]
- UBA52+UBE2D3 complex activates MARCHF6 [SIGNOR; PMID 34199813]
- UBA52+UBE2D4 complex activates MARCHF6 [SIGNOR; PMID 34199813]
- UBA52+UBE2E1 complex activates MARCHF6 [SIGNOR; PMID 34199813]
- UBA52+UBE2E2 complex activates MARCHF6 [SIGNOR; PMID 34199813]
- UBA52+UBE2E3 complex activates MARCHF6 [SIGNOR; PMID 34199813]
- UBA52+UBE2G1 complex activates MARCHF6 [SIGNOR; PMID 34199813]
- UBA52+UBE2G2 complex activates MARCHF6 [SIGNOR; PMID 34199813]
- UBA52+UBE2H complex activates MARCHF6 [SIGNOR; PMID 34199813]
- UBA52+UBE2I complex activates MARCHF6 [SIGNOR; PMID 34199813]
- UBA52+UBE2J1 complex activates MARCHF6 [SIGNOR; PMID 34199813]
- UBA52+UBE2J2 complex activates MARCHF6 [SIGNOR; PMID 34199813]
- UBA52+UBE2K complex activates MARCHF6 [SIGNOR; PMID 34199813]
- UBA52+UBE2L3 complex activates MARCHF6 [SIGNOR; PMID 34199813]
- UBA52+UBE2L5 complex activates MARCHF6 [SIGNOR; PMID 34199813]
- UBA52+UBE2L6 complex activates MARCHF6 [SIGNOR; PMID 34199813]
- UBA52+UBE2M complex activates MARCHF6 [SIGNOR; PMID 34199813]
- UBA52+UBE2N complex activates MARCHF6 [SIGNOR; PMID 34199813]
- UBA52+UBE2NL complex activates MARCHF6 [SIGNOR; PMID 34199813]
- UBA52+UBE2Q1 complex activates MARCHF6 [SIGNOR; PMID 34199813]
- UBA52+UBE2Q2 complex activates MARCHF6 [SIGNOR; PMID 34199813]
- UBA52+UBE2R2 complex activates MARCHF6 [SIGNOR; PMID 34199813]
- UBA52+UBE2S complex activates MARCHF6 [SIGNOR; PMID 34199813]
- UBA52+UBE2T complex activates MARCHF6 [SIGNOR; PMID 34199813]
- UBA52+UBE2U complex activates MARCHF6 [SIGNOR; PMID 34199813]
- UBA52+UBE2V1 complex activates MARCHF6 [SIGNOR; PMID 34199813]
- UBA52+UBE2V2 complex activates MARCHF6 [SIGNOR; PMID 34199813]
- UBA52+UBE2W complex activates MARCHF6 [SIGNOR; PMID 34199813]
- UBA52+UBE2Z complex activates MARCHF6 [SIGNOR; PMID 34199813]
- UBB+UBE2A complex activates MARCHF6 [SIGNOR; PMID 34199813]
- UBB+UBE2B complex activates MARCHF6 [SIGNOR; PMID 34199813]
- UBB+UBE2C complex activates MARCHF6 [SIGNOR; PMID 34199813]
- UBB+UBE2D1 complex activates MARCHF6 [SIGNOR; PMID 34199813]
- UBB+UBE2D2 complex activates MARCHF6 [SIGNOR; PMID 34199813]
- UBB+UBE2D3 complex activates MARCHF6 [SIGNOR; PMID 34199813]
- UBB+UBE2D4 complex activates MARCHF6 [SIGNOR; PMID 34199813]
- UBB+UBE2E1 complex activates MARCHF6 [SIGNOR; PMID 34199813]
- UBB+UBE2E2 complex activates MARCHF6 [SIGNOR; PMID 34199813]
- UBB+UBE2E3 complex activates MARCHF6 [SIGNOR; PMID 34199813]
- UBB+UBE2G1 complex activates MARCHF6 [SIGNOR; PMID 34199813]
- UBB+UBE2G2 complex activates MARCHF6 [SIGNOR; PMID 34199813]
- UBB+UBE2H complex activates MARCHF6 [SIGNOR; PMID 34199813]
- UBB+UBE2I complex activates MARCHF6 [SIGNOR; PMID 34199813]
- UBB+UBE2J1 complex activates MARCHF6 [SIGNOR; PMID 34199813]
- UBB+UBE2J2 complex activates MARCHF6 [SIGNOR; PMID 34199813]
- UBB+UBE2K complex activates MARCHF6 [SIGNOR; PMID 34199813]
- UBB+UBE2L3 complex activates MARCHF6 [SIGNOR; PMID 34199813]
- UBB+UBE2L5 complex activates MARCHF6 [SIGNOR; PMID 34199813]
- UBB+UBE2L6 complex activates MARCHF6 [SIGNOR; PMID 34199813]
- UBB+UBE2M complex activates MARCHF6 [SIGNOR; PMID 34199813]
- UBB+UBE2N complex activates MARCHF6 [SIGNOR; PMID 34199813]
- UBB+UBE2NL complex activates MARCHF6 [SIGNOR; PMID 34199813]
- UBB+UBE2Q1 complex activates MARCHF6 [SIGNOR; PMID 34199813]
- UBB+UBE2Q2 complex activates MARCHF6 [SIGNOR; PMID 34199813]
- UBB+UBE2R2 complex activates MARCHF6 [SIGNOR; PMID 34199813]
- UBB+UBE2S complex activates MARCHF6 [SIGNOR; PMID 34199813]
- UBB+UBE2T complex activates MARCHF6 [SIGNOR; PMID 34199813]
- UBB+UBE2U complex activates MARCHF6 [SIGNOR; PMID 34199813]
- UBB+UBE2V1 complex activates MARCHF6 [SIGNOR; PMID 34199813]
- UBB+UBE2V2 complex activates MARCHF6 [SIGNOR; PMID 34199813]
- UBB+UBE2W complex activates MARCHF6 [SIGNOR; PMID 34199813]
- UBB+UBE2Z complex activates MARCHF6 [SIGNOR; PMID 34199813]
- UBC+UBE2A complex activates MARCHF6 [SIGNOR; PMID 34199813]
- UBC+UBE2B complex activates MARCHF6 [SIGNOR; PMID 34199813]
- UBC+UBE2C complex activates MARCHF6 [SIGNOR; PMID 34199813]
- UBC+UBE2D1 complex activates MARCHF6 [SIGNOR; PMID 34199813]
- UBC+UBE2D2 complex activates MARCHF6 [SIGNOR; PMID 34199813]
- UBC+UBE2D3 complex activates MARCHF6 [SIGNOR; PMID 34199813]
- UBC+UBE2D4 complex activates MARCHF6 [SIGNOR; PMID 34199813]
- UBC+UBE2E1 complex activates MARCHF6 [SIGNOR; PMID 34199813]
- UBC+UBE2E2 complex activates MARCHF6 [SIGNOR; PMID 34199813]
- UBC+UBE2E3 complex activates MARCHF6 [SIGNOR; PMID 34199813]
- UBC+UBE2G1 complex activates MARCHF6 [SIGNOR; PMID 34199813]
- UBC+UBE2G2 complex activates MARCHF6 [SIGNOR; PMID 34199813]
- UBC+UBE2H complex activates MARCHF6 [SIGNOR; PMID 34199813]
- UBC+UBE2I complex activates MARCHF6 [SIGNOR; PMID 34199813]
- UBC+UBE2J1 complex activates MARCHF6 [SIGNOR; PMID 34199813]
- UBC+UBE2J2 complex activates MARCHF6 [SIGNOR; PMID 34199813]
- UBC+UBE2K complex activates MARCHF6 [SIGNOR; PMID 34199813]
- UBC+UBE2L3 complex activates MARCHF6 [SIGNOR; PMID 34199813]
- UBC+UBE2L5 complex activates MARCHF6 [SIGNOR; PMID 34199813]
- UBC+UBE2L6 complex activates MARCHF6 [SIGNOR; PMID 34199813]
- UBC+UBE2M complex activates MARCHF6 [SIGNOR; PMID 34199813]
- UBC+UBE2N complex activates MARCHF6 [SIGNOR; PMID 34199813]
- UBC+UBE2NL complex activates MARCHF6 [SIGNOR; PMID 34199813]
- UBC+UBE2Q1 complex activates MARCHF6 [SIGNOR; PMID 34199813]
- UBC+UBE2Q2 complex activates MARCHF6 [SIGNOR; PMID 34199813]
- UBC+UBE2R2 complex activates MARCHF6 [SIGNOR; PMID 34199813]
- UBC+UBE2S complex activates MARCHF6 [SIGNOR; PMID 34199813]
- UBC+UBE2T complex activates MARCHF6 [SIGNOR; PMID 34199813]
- UBC+UBE2U complex activates MARCHF6 [SIGNOR; PMID 34199813]
- UBC+UBE2V1 complex activates MARCHF6 [SIGNOR; PMID 34199813]
- UBC+UBE2V2 complex activates MARCHF6 [SIGNOR; PMID 34199813]
- UBC+UBE2W complex activates MARCHF6 [SIGNOR; PMID 34199813]
- UBC+UBE2Z complex activates MARCHF6 [SIGNOR; PMID 34199813]
- Binding partners, no direction known: DIO2 [BioGRID, Lit-BM-17; PMID 19651899, 25074266]; MARCHF6 [BioGRID, HINT; PMID 17848550, 35941365]; SQLE [BioGRID, HINT; PMID 24449766, 24840124, 32170014, 36958722, 38195637]

Intercellular roles and location: intracellular, transmembrane